MNXR201847: reaction in the MetaNetX namespace

Reaction: S-adenosyl-L-homocysteine + ladanein = S-adenosyl-L-methionine + scutellarein 4'-methyl ether
Mass and charge balanced.
Compounds:
- S-adenosyl-L-homocysteine (MNXM1102167; chebi:57856), C14H20N6O5S, charge 0, SMILES NC1=NC=NC2=C1N=CN2[C@@H]1O[C@H](CSCC[C@H]([NH3+])C(=O)[O-])[C@@H](O)[C@H]1O
- ladanein (MNXM59681; chebi:192702), C17H14O6, charge 0, SMILES COC1=CC=C(C2=CC(=O)C3=C(C=C(OC)C(O)=C3O)O2)C=C1
- S-adenosyl-L-methionine (MNXM1363767; chebi:59789), C15H23N6O5S, charge 1, SMILES C[S+](CC[C@H]([NH3+])C(=O)[O-])C[C@H]1O[C@@H](N2C=NC3=C2N=CN=C3N)[C@H](O)[C@@H]1O
- scutellarein 4'-methyl ether (MNXM81661; chebi:192755), C16H11O6, charge -1, SMILES COC1=CC=C(C2=CC(=O)C3=C(C=C([O-])C(O)=C3O)O2)C=C1

The same reaction in each source database:
- Rhea 73111: scutellarein 4'-methyl ether + S-adenosyl-L-methionine = ladanein + S-adenosyl-L-homocysteine
